MNXR120544: reaction in the MetaNetX namespace

Reaction: 4-Hydroxy-3-methylbenzaldehyde (MNXM162905) + 2 a reduced two electron carrier (MNXM36) = 2,4-xylenol (MNXM34525) + 2 Acceptor (MNXM8975) + H2O (WATER)
Not balanced or not checked.
Compounds:
- 4-Hydroxy-3-methylbenzaldehyde (MNXM162905; chebi:190392), C8H8O2, charge 0, SMILES CC1=CC(C=O)=CC=C1O
- a reduced two electron carrier (MNXM36; metacycM:Donor-H2), H4*, charge 0, SMILES [H][*]([H])([H])[H]
- 2,4-xylenol (MNXM34525; chebi:34241), C8H10O, charge 0, SMILES CC1=CC(C)=C(O)C=C1
- Acceptor (MNXM8975; keggC:C00028)
- H2O (WATER; mnx:WATER), H2O, charge 0, SMILES [H]O[H]
EC numbers: 1.17.99; 1.17.99.-

The same reaction in each source database:
- MetaCyc RXN-16969: 2,4-xylenol + H2O + 2 an oxidized electron carrier = 4-hydroxy-3-methylbenzaldehyde + 2 a reduced two electron carrier
- ModelSEED rxn41565: H2O + 2,4-Dimethylphenol + 2 Acceptor = 2 Donor-H2 + 4-hydroxy-3-methylbenzaldehyde
